L-isoleucine biosynthesis in Geobacter sp. (strain M21)

Class: Amino-acid biosynthesis

Sub-pathway: L-isoleucine from 2-oxobutanoate
Step 3 of 4: Dihydroxy-acid dehydratase, gene ilvD (GM21_1494), UniProt C6E521, EC 4.2.1.9
  (2R)-2,3-dihydroxy-3-methylbutanoate => 3-methyl-2-oxobutanoate + H2O [RHEA:24809]
  (2R,3R)-2,3-dihydroxy-3-methylpentanoate => (S)-3-methyl-2-oxopentanoate + H2O [RHEA:27694]
  Cofactors: [2Fe-2S] cluster, Mg(2+)
  Function: Functions in the biosynthesis of branched-chain amino acids. Catalyzes the dehydration of (2R,3R)-2,3-dihydroxy-3-methylpentanoate (2,3-dihydroxy-3-methylvalerate) into 2-oxo-3-methylpentanoate (2-oxo-3-methylvalerate) and of (2R)-2,3-dihydroxy-3-methylbutanoate (2,3-dihydroxyisovalerate) into 2-oxo-3-methylbutanoate (2-oxoisovalerate), the penultimate precursor to L-isoleucine and L-valine, respectively.
  Evidence for the pathway: by sequence model
